Data on one enzyme class from the literature (BRENDA)
Reaction: ATP + H2O = ADP + phosphate

Reaction and mechanism:
- ATP + H2O = ADP + phosphate (it is proposed that the enzyme is bi-functional in driving flagella assembly and movement); Sulfolobus acidocaldarius [Ghosh 2011]

Natural substrates and products:
- enzyme FlaH interacts with the ATPase FlaI, another archaeal motility system protein. FlaI is an ATP-binding protein. In the presence of ATP, the interaction between FlaH and FlaI becomes weaker; Methanocaldococcus jannaschii, Methanocaldococcus jannaschii NBRC 100440, Methanocaldococcus jannaschii DSM 2661, Methanocaldococcus jannaschii ATCC 43067, Methanocaldococcus jannaschii JAL-1, Methanocaldococcus jannaschii JCM 10045 [Meshcheryakov 2016]
- ATP + H2O -> ADP + phosphate; Sulfolobus acidocaldarius, Sulfolobus acidocaldarius ATCC 33909, Halobacterium salinarum, Sulfolobus sp., Methanocaldococcus jannaschii, Methanococcus vannielii [Banerjee 2013, Albers 2015]
- ATP + H2O -> ADP + phosphate (essential role in archaellum assembly); Sulfolobus acidocaldarius, Sulfolobus acidocaldarius DSM 639 [Reindl 2013]
- ATP + H2O -> ADP + phosphate (it is proposed that the enzyme is bi-functional in driving flagella assembly and movement); Sulfolobus acidocaldarius, Sulfolobus acidocaldarius DSM 639 [Ghosh 2011]

Substrates and products:
- FlaH binds to immobilized ATP but lacks ATPase activity. FlaH may need additional factor(s) to enable ATPase activity, or that perhaps it lacks ATPase activity but ATP acts as a cofactor, affecting FlaH function; Methanocaldococcus jannaschii, Methanocaldococcus jannaschii NBRC 100440, Methanocaldococcus jannaschii DSM 2661, Methanocaldococcus jannaschii ATCC 43067, Methanocaldococcus jannaschii JAL-1, Methanocaldococcus jannaschii JCM 10045 [Meshcheryakov 2016]
- ATP + H2O -> ADP + phosphate; Saccharolobus solfataricus, Saccharolobus solfataricus P2, Sulfolobus acidocaldarius, Sulfolobus acidocaldarius DSM 639 [Albers 2005, Reindl 2013]
- ATP + H2O -> ADP + phosphate (hydrolyses ATP in a co-operative manner. Hydrolyses ATP with the highest rate, but it is also able to hydrolyse GTP, CTP and UTP. No conversion of ADP into AMP is detected); Sulfolobus acidocaldarius, Sulfolobus acidocaldarius DSM 639 [Ghosh 2011]
- CTP + H2O -> CDP + phosphate (about 30% of the activity with ATP); Saccharolobus solfataricus, Saccharolobus solfataricus P2 [Albers 2005]
- CTP + H2O -> CDP + phosphate (hydrolysed ATP with the highest rate, but it is also able to hydrolyse GTP, CTP and UTP); Sulfolobus acidocaldarius, Sulfolobus acidocaldarius DSM 639 [Ghosh 2011]
- GTP + H2O -> GDP + phosphate (about 20% of the activity with ATP); Saccharolobus solfataricus, Saccharolobus solfataricus P2 [Albers 2005]
- GTP + H2O -> GDP + phosphate (hydrolysed ATP with the highest rate, but it is also able to hydrolyse GTP, CTP and UTP); Sulfolobus acidocaldarius, Sulfolobus acidocaldarius DSM 639 [Ghosh 2011]
- UTP + H2O -> UDP + phosphate (about 50% of the activity with ATP); Saccharolobus solfataricus, Saccharolobus solfataricus P2 [Albers 2005]
- UTP + H2O -> UDP + phosphate (hydrolysed ATP with the highest rate, but it is also able to hydrolyse GTP, CTP and UTP); Sulfolobus acidocaldarius, Sulfolobus acidocaldarius DSM 639 [Ghosh 2011]

Cofactors:
- FlaH binds to immobilized ATP and can be specifically eluted by addition of free ATP. The ATP-binding site is the most conserved region on the FlaH surface, suggesting that ATP binding is an essential property of FlaH proteins. FlaH may need additional factor(s) to enable ATPase activity, or that perhaps it lacks ATPase activity but ATP acts as a cofactor, affecting FlaH function; Methanocaldococcus jannaschii [Meshcheryakov 2016]

Metals and ions:
- Ca2+ (activates); Saccharolobus solfataricus [Albers 2005]
- Ca2+ (preferred divalent cation for ATP hydrolysis. Considerable activity is detected in the presence of Ca2+ and Mg2+ respectively); Sulfolobus acidocaldarius [Ghosh 2011]
- Mg2+ (preferred divalent cation for ATP hydrolysis. Considerable activity is detected in the presence of Ca2+ and Mg2+ respectively); Sulfolobus acidocaldarius [Ghosh 2011]
- Mg2+ (required); Sulfolobus acidocaldarius, Halobacterium salinarum, Sulfolobus sp., Methanocaldococcus jannaschii, Methanococcus vannielii [Banerjee 2013, Albers 2015, Meshcheryakov 2016]
- Mn2+ (activates); Saccharolobus solfataricus [Albers 2005]
- Mn2+ (preferred divalent cation for ATP hydrolysis. Considerable activity is detected in the presence of Ca2+ and Mg2+ respectively); Sulfolobus acidocaldarius [Ghosh 2011]

Activators (+):
- Sulfolobus acidocaldarius tetraether lipid (tetraether lipids increases the ATPase activity 34-fold, whereas the addition of an Escherichia coli total lipid extract leads to a 1.5-fold stimulation of the ATPase activity); Sulfolobus acidocaldarius [Ghosh 2011]

Inhibitors (-):
- ATP (ATP affects the interaction between FlaH and the archaeal motor protein FlaI. In the presence of ATP, the FlaH-FlaI interaction becomes significantly weaker); Methanocaldococcus jannaschii [Meshcheryakov 2016]

Function:
- a Walker A motif, or phosphate binding loop (P-loop), is located between beta3 and alpha2, and a Walker B motif lies on beta6. The highly conserved Asp127 of Walker B motif forms hydrogen bond with Ser41 of Walker A motif. In the RecA protein this interaction coordinates position of Mg2+ ion which is important for ATP hydrolysis. The Asp127-Ser128 peptide bond of the Walker B motif is in the cis-conformation that has also been observed in other RecA superfamily members and seems to be a common feature of all RecA-like fold proteins; Methanocaldococcus jannaschii [Meshcheryakov 2016]
- interaction analysis of fluorescent-labeled proteins FlaI, FlaX and FlaH , overview; Sulfolobus acidocaldarius [Banerjee 2013]
- evolution (the closest structural homologues of FlaH are KaiC-like proteins, which are archaeal homologues of the circadian clock protein KaiC from cyanobacteria); Methanocaldococcus jannaschii [Meshcheryakov 2016]
- physiological function (FlaI, the only ATPase in the archaellum operon, is bifunctional, essential not only for the assembly of the archaellum filament but also for the completed organelle to rotate. While the major function of the archaellum is motility, it can also help archaeal cells attach to various surfaces or to interact with other cells); Halobacterium salinarum, Sulfolobus sp., Methanocaldococcus jannaschii, Methanococcus vannielii [Albers 2015]
- physiological function (it is proposed that the enzyme is bi-functional in driving flagella assembly and movement); Sulfolobus acidocaldarius [Ghosh 2011]
- physiological function (the enzyme shows a dual function in the assembly and the rotation of the archaellum, the archaeal motility structure that is the functional pendant of the bacterial flagellum but is assembled by a mechanism similar to that for type IV pili. FlaX, a crenarchaeal archaellum subunit from Sulfolobus acidocaldarius, forms a ring-like oligomer, and it was proposed that this ring may act as a static platform for torque generation in archaellum rotation. FlaX acts as a cytoplasmic scaffold in archaellum assembly, as it interacts with FlaI as well as with the recA family protein FlaH, the only cytoplasmic components of the archaellum. FlaI N- and C-termini interact with FlaX. FlaI, FlaX and FlaH interact with high affinities in the nanomolar range forming the cytoplasmic motor complex of the archaellum. The FlaX ring may assemble around FlaJ, and that FlaI confers conformational change of FlaJ transfers to the membrane domain of FlaX ring, which leads to correct incorporation of archaellin (FlaB) into the newly growing archaellum filament); Sulfolobus acidocaldarius [Banerjee 2013]
- physiological function (the flagellar accessory protein FlaH of Methanocaldococcus jannaschii seems to have a regulatory role in archaeal flagellum motor complex assembly. FlaH is one of the conserved components of the archaeal motility system); Methanocaldococcus jannaschii [Meshcheryakov 2016]

Expression:
- up-regulated (FlaI mRNAS can be found only in stationary growth phase of arabinose- and maltose-grown cells. NO expression in media containing glucose or tryptone as sole carbon source); Saccharolobus solfataricus [Albers 2005]

Localisation:
- archaeal-type flagellum (archaellum); Sulfolobus acidocaldarius [Banerjee 2013]
- archaeal-type flagellum (archaellum, a rotating motility appendage found only in the archaea; it assembles with a type IV pili-like mechanism); Halobacterium salinarum, Sulfolobus sp., Methanocaldococcus jannaschii, Methanococcus vannielii [Albers 2015]
- flagellum; Methanocaldococcus jannaschii [Meshcheryakov 2016]
- membrane (homologously expressed 6 * His-tagged FlaI in Sulfolobus localizes solely to membranes); Saccharolobus solfataricus [Albers 2005]

Variants:
- construction of various truncated versions of FlaI and interaction analysis with the archaellum subunit FlaX; Sulfolobus acidocaldarius [Banerjee 2013]
- D290A (mutation has no effect on ATP hydrolysis); Sulfolobus acidocaldarius [Ghosh 2011]
- DELTA1-224 (in strains expressing the mutant enzyme no archaellum is assembled and swimming motility is abolished. Mutant enzyme still exhibits 75% of ATPase activity compared to the full-length FlaI); Sulfolobus acidocaldarius [Reindl 2013]
- DELTA1-29 (strains overexpressing FlaIDELTA129 show that 10%20% of the cell population can assemble archaella, whereas complementation with wild-type FlaI leads to 40%50% of cells having archaella); Sulfolobus acidocaldarius [Reindl 2013]
- E336A (mutation results in a reduction of approximately 90% of ATP hydrolysis compared with wild-type enzyme, mutant forms a stable oligomer after ATP binding); Sulfolobus acidocaldarius [Ghosh 2011]
- K268A (mutation results in a reduction of approximately 50% of ATP hydrolysis compared with wild-type enzyme, 20-fold lower binding affinity of ATP, no oligomerization); Sulfolobus acidocaldarius [Ghosh 2011]
- M69E/I72E/F76E (localization to the membrane is significantly reduced compared to that of wild-type); Sulfolobus acidocaldarius [Reindl 2013]

Subunits:
- enzyme FlaH has a characteristic RecA-like fold. FlaH consists of a central, mostly parallel, twisted beta-sheet surrounded by several alpha-helices. A Walker A motif, or phosphate binding loop (P-loop), is located between beta3 and alpha2, and a Walker B motif lies on beta6. The highly conserved Asp127 of Walker B motif forms hydrogen bond with Ser41 of Walker A motif; Methanocaldococcus jannaschii [Meshcheryakov 2016]
- hexamer (6 * 55000, the enzyme undergoes ATP-dependent hexamerization, gel filtration); Sulfolobus acidocaldarius [Ghosh 2011]
- hexamer (ATP binding locks the FlaI hexamer into a more symmetrical and less dynamic conformation, which may promote hexamer assembly by stabilizing interactions across adjacent subunits FlaI must be able to assemble into its hexameric state to function as the archaellum-assembly ATPase); Sulfolobus acidocaldarius [Reindl 2013]
- hexamer (crystal structure analysis, FlaI forms hexameric species in an ATP-dependent manner); Sulfolobus acidocaldarius [Banerjee 2013]

Molecular weight:
- 330000 Da (gel filtration); Sulfolobus acidocaldarius [Ghosh 2011]
- 55000 Da (6 * 55000, the enzyme undergoes ATP-dependent hexamerization, gel filtration); Sulfolobus acidocaldarius [Ghosh 2011]

pH optimum:
- 6.5; Sulfolobus acidocaldarius [Ghosh 2011]
- 6.5 (assay at); Saccharolobus solfataricus [Albers 2005]
- 7.5-8 (assay at); Methanocaldococcus jannaschii [Meshcheryakov 2016]

pH range:
- 4-8 (pH 4.0: about 60% of maximal activity, pH 8.0: about 60% of maximal activity); Sulfolobus acidocaldarius [Ghosh 2011]

Temperature optimum:
- 30 °C (assay at); Methanocaldococcus jannaschii [Meshcheryakov 2016]
- 60 °C (assay at); Saccharolobus solfataricus [Albers 2005]
- 75 °C; Sulfolobus acidocaldarius [Ghosh 2011]

Temperature range:
- 70-80 °C (70°C: about 50% of maximal activity, 80°C: 25% of maximal activity); Sulfolobus acidocaldarius [Ghosh 2011]

Crystal structure:
- purified recombinant enzyme FlaH, X-ray diffraction structure determination and analysis at 2.2 A resolution. FlaH crystals have been obtained in the absence of ATP or its analogues. Co-crystallization or postsoaking attempts were unsuccessful; Methanocaldococcus jannaschii [Meshcheryakov 2016]

Cloning:
- expression in Escherichia coli; Saccharolobus solfataricus [Albers 2005]
- expression of histidine-tagged and wild-type enzyme in Escherichia coli; Sulfolobus acidocaldarius [Ghosh 2011]
- recombinant expression of Strep II-tagged FlaI protein in Escherichia coli strain BL21-CodonPlus-RIL, co-expression with Strep II-tagged FlaXc and His6-tagged FlaH; Sulfolobus acidocaldarius [Banerjee 2013]
- the enzyme is encoded in the fla operon; Halobacterium salinarum, Sulfolobus sp., Methanocaldococcus jannaschii, Methanococcus vannielii [Albers 2015]

Purification:
- FlaI can be purified from the cytoplasm of Escherichia coli; Saccharolobus solfataricus [Albers 2005]
- recombinant Strep II-tagged FlaI, Strep II-tagged FlaXc, and His6-tagged FlaH from in Escherichia coli strain BL21-CodonPlus-RIL as ternary complex by nickel affinity chromatography, or single FlaI by avidin affinity chromatography; Sulfolobus acidocaldarius [Banerjee 2013]

Enzyme: EC 3.6.4.B6: archaeal flagellar ATPase.
Class: Hydrolases > Acting on acid anhydrides > Acting on acid anhydrides to facilitate cellular and subcellular movement
Synonyms: ATPase FlaI, FkaI, FlaI, motor ATPase, Saci_1173, SSO2316
BRENDA pathways: oxidative phosphorylation
KEGG pathways: Biosynthesis of secondary metabolites; Purine metabolism; Pyrimidine metabolism
MetaCyc pathways: ATP biosynthesis; UTP and CTP dephosphorylation I; pyrimidine deoxyribonucleotides biosynthesis from CTP; pyrimidine deoxyribonucleotides de novo biosynthesis I; pyrimidine deoxyribonucleotides de novo biosynthesis III; pyrimidine deoxyribonucleotides de novo biosynthesis IV
Protein:
- Halobacterium salinarum, Methanocaldococcus jannaschii, Methanococcus vannielii, Sulfolobus sp. [Albers 2015]
- flaH (Q58309) (i.e. Methanococcus jannaschii); Methanocaldococcus jannaschii, Methanocaldococcus jannaschii ATCC 43067, Methanocaldococcus jannaschii DSM 2661, Methanocaldococcus jannaschii JAL-1, Methanocaldococcus jannaschii JCM 10045, Methanocaldococcus jannaschii NBRC 100440 [Meshcheryakov 2016]
- flaI (Q4J9L0); Sulfolobus acidocaldarius, Sulfolobus acidocaldarius DSM 639, Sulfolobus acidocaldarius ATCC 33909 [Ghosh 2011, Reindl 2013, Banerjee 2013]
- FlaI (Q97WB7); Saccharolobus solfataricus, Saccharolobus solfataricus P2 [Albers 2005]
Names used:
- ATPase FlaI; Halobacterium salinarum, Sulfolobus sp., Methanocaldococcus jannaschii, Methanococcus vannielii [Albers 2015]
- FkaI; Saccharolobus solfataricus [Albers 2005]
- flagellar accessory protein; Methanocaldococcus jannaschii [Meshcheryakov 2016]
- FlaH; Methanocaldococcus jannaschii [Meshcheryakov 2016]
- FlaI; Sulfolobus acidocaldarius, Halobacterium salinarum, Sulfolobus sp., Methanocaldococcus jannaschii, Methanococcus vannielii [Ghosh 2011, Reindl 2013, Banerjee 2013, Albers 2015]
- Saci_1173 (locus name); Sulfolobus acidocaldarius [Ghosh 2011, Reindl 2013]
- SSO2316 (locus name); Saccharolobus solfataricus [Albers 2005]

References:
[Ghosh 2011] Ghosh, A.; Hartung, S.; van der Does, C.; Tainer, J.A.; Albers, S.V. Archaeal flagellar ATPase motor shows ATP-dependent hexameric assembly and activity stimulation by specific lipid binding (2011), Biochem. J., 437, 43-52.
[Albers 2005] Albers, S.V.; Driessen, A.J. Analysis of ATPases of putative secretion operons in the thermoacidophilic archaeon Sulfolobus solfataricus (2005), Microbiology, 151, 763-773.
[Reindl 2013] Reindl, S.; Ghosh, A.; Williams, G.J.; Lassak, K.; Neiner, T.; Henche, A.L.; Albers, S.V.; Tainer, J.A. Insights into FlaI functions in archaeal motor assembly and motility from structures, conformations, and genetics (2013), Mol. Cell., 49, 1069-1082.
[Banerjee 2013] Banerjee, A.; Neiner, T.; Tripp, P.; Albers, S.V. Insights into subunit interactions in the Sulfolobus acidocaldarius archaellum cytoplasmic complex (2013), FEBS J., 280, 6141-6149.
[Albers 2015] Albers, S.; Jarrell, K. Archaellum moves archaea with distinction: the archaellum is a rotating motility appendage found only in the archaea; it assembles with a type IV pili-like mechanism (2015), Microbe, 10, 283-288.
[Meshcheryakov 2016] Meshcheryakov, V.A.; Wolf, M. Crystal structure of the flagellar accessory protein FlaH of Methanocaldococcus jannaschii suggests a regulatory role in archaeal flagellum assembly (2016), Protein Sci., 25, 1147-1155 .